Type: small molecule
Organism: Homo sapiens

Curated causal relations that act on it:
- Glycosylphosphatidylinositol-mannosyltransferase I complex (complex: PIGM, PIGX) up-regulates the quantity of [this small molecule] by chemical modification.
  Evidence (PMID 15635094; Homo sapiens): Glycosyltransferases that mediate these reactions are ER-resident multitransmembrane proteins with common characteristics, forming a superfamily of >10 enzymes. Here, we report an essential component of glycosylphosphatidylinositol-mannosyltransferase I (GPI-MT-I), which transfers the first of the four mannoses in the GPI-anchor precursors. PIG-X Associates with and Stabilizes PIG-M
- dolichyl beta-D-mannosyl phosphate(1-) (small molecule) up-regulates the quantity of [this small molecule] as its precursor.
  Evidence (PMID 15635094; Homo sapiens): Glycosyltransferases that mediate these reactions are ER-resident multitransmembrane proteins with common characteristics, forming a superfamily of >10 enzymes. Here, we report an essential component of glycosylphosphatidylinositol-mannosyltransferase I (GPI-MT-I), which transfers the first of the four mannoses in the GPI-anchor precursors. PIG-X Associates with and Stabilizes PIG-M

Regulated entity: dolichyl phosphate(2-)
Identifier: CHEBI:57683